Curated chemical-gene interactions, Comparative Toxicogenomics Database
Organism: Papilio xuthus

Effects on cell and tissue processes:
- [the compound results in increased positive regulation of neuronal signal transduction] which results in increased chemosensory behavior, in Chemoreceptor Cells (PMID 23325231)
- the compound results in increased positive regulation of neuronal signal transduction, in Chemoreceptor Cells (PMID 23325231)
- [the compound results in increased positive regulation of neuronal signal transduction] which results in increased positive regulation of oviposition, in Chemoreceptor Cells (PMID 23325231)

Compound: Inositol (MeSH D007294)
